# MntR regulon

Organism: Streptococcus suis 05ZYH33
Source: RegPrecise 3
Regulator type: Transcription factor
Regulation mode: repressor
Size: 2 genes in 2 operons
Method: comparative genomics reconstruction; positions are relative to the first gene's start codon

Regulated operons:
Operon SPy1434
  Sites: ATAAATAACTTGACTTTCTTTT at -135 (score 5.4); ATAATTAACTTAGTTAAATGAT at -103 (score 5.3)
  SPy1434 (SSU05_0309): Predicted cation transporting ATPase (EC 3.6.3.3)
Operon prtA
  Site: TAAATTAATTAAACTTAAAAAA at -32 (score 5.1)
  prtA (SSU05_1982): C5a peptidase precursor (EC 3.4.21.-)

Biological process: Manganese homeostasis
Effector: Manganese ion, (Mn2+)
Regulator family: DtxR
Regulator locus tag: SSU05_2087
Regulog: MntR - Streptococcaceae
